A compound

Properties:
- Formula: C21H22ClN3O2
- Exact mass: 383.1401
- Mol weight: 383.8713

Classification:
- Pesticides > Pesticides > Insecticides > Pyrazole insecticides

This compound is Tolfenpyrad.
KEGG compound C18491

Cross-references:
- CAS: 129558-76-5
- PubChem: 124489165
- ChEBI: 38628
